EC 5.4.99.44: mitochondrial tRNA pseudouridine27/28 synthase (BRENDA)
Reaction: mitochondrial tRNA uridine27/28 = mitochondrial tRNA pseudouridine27/28
Class: Isomerases > Intramolecular transferases > Transferring other groups
Synonyms: mitochondrial-specific tRNA:Psi-synthase, Pus2 protein, Pus2p, tRNA:PSI27/28-synthase

Protein:
- PUS2 (P53167); Saccharomyces cerevisiae, Saccharomyces cerevisiae BY4742 [Behm-Ansmant 2007]

Natural substrates and products:
- mitochondrial tRNAArg(UCU) uridine27 -> mitochondrial tRNAArg(UCU) pseudouridine27 (Pus2p is specifically dedicated to mitochondrial tRNA modification, the corresponding modification in cytoplasmic tRNAs is catalyzed by another protein (Pus1p). Pus2p does not catalyze pseudouridylation at position 72. Other pseudouridines in cytoplasmic yeast tRNA normally formed by Pus1p (positions 1, 34, 36, 65, 67) are absent in the mitochondrial compartment); Saccharomyces cerevisiae, Saccharomyces cerevisiae BY4742 [Behm-Ansmant 2007]
- mitochondrial tRNALys(UUU) uridine28 -> mitochondrial tRNALys(UUU) pseudouridine28 (Pus2p is specifically dedicated to mitochondrial tRNA modification, the corresponding modification in cytoplasmic tRNAs is catalyzed by another protein (Pus1p). Pus2p does not catalyze pseudouridylation at position 72. Other pseudouridines in cytoplasmic yeast tRNA normally formed by Pus1p (positions 1, 34, 36, 65, 67) are absent in the mitochondrial compartment); Saccharomyces cerevisiae, Saccharomyces cerevisiae BY4742 [Behm-Ansmant 2007]

Function:
- malfunction (disruption of the PUS2 gene leads to the absence of pseudouridine27 residues in the mitochondrial tRNAArg(UCU) and pseudouridine28 in the mitochondrial tRNALys(UUU)); Saccharomyces cerevisiae [Behm-Ansmant 2007]

Localisation:
- mitochondrion (efficient and rapid targeting of Pus2p in yeast mitochondria); Saccharomyces cerevisiae [Behm-Ansmant 2007]

Names used:
- mitochondrial-specific tRNA:Psi-synthase; Saccharomyces cerevisiae [Behm-Ansmant 2007]
- Pus2 protein; Saccharomyces cerevisiae [Behm-Ansmant 2007]
- Pus2p; Saccharomyces cerevisiae [Behm-Ansmant 2007]
- tRNA:PSI27/28-synthase; Saccharomyces cerevisiae [Behm-Ansmant 2007]

References:
[Behm-Ansmant 2007] Behm-Ansmant, I.; Branlant, C.; Motorin, Y. The Saccharomyces cerevisiae Pus2 protein encoded by YGL063w ORF is a mitochondrial tRNA:PSI27/28-synthase (2007), RNA, 13, 1641-1647.